Pathway figure: Signal transduction pathways in cranial development
Paper: Signaling mechanisms implicated in cranial sutures pathophysiology: Craniosynostosis. Maria A. Katsianou, et al. BBA Clin. 2016 Dec;6:165-176. PMC5144105, F2
Text mining of the figure suggests these Homo sapiens genes: FGF3, FGF4, WNT3, LRP6, LRP5, FGFR1, FGFR2, FGFR3, WNT3A, FRAT1, SMAD1, SMAD5, CTNNB1, SMAD4, ERF, TWIST1, TCF12, RUNX2, MSX2
Text mining of the figure suggests these Mus musculus genes: Fgf3, Fgf4, Wnt3, Lrp6, Lrp5, Fgfr1, Fgfr2, Fgfr3, Wnt3a, Frat1, Smad1, ras, Smad5, Ctnnb1, Smad4, Erf, Twist1, Tcf12, Runx2, Msx2

Caption: Signal transduction pathways in cranial development. The figure schematically illustrates the central signal transduction cascades implicated in cranial suture development. Possible impairment of these pathways can lead to premature cranial fusion thus craniosynostosis. FGF signaling: FGFs (FGF4, FGF3) bind to FGF receptor Tyr kinases; FGFRs are phosphorylated hence activated and further activate intracellular substrates, which initiate downstream signaling pathways such as the RAS–MAPK pathway. The phosphorylated ERK1/2 translocates to the nucleus where it interacts with the transcription factor ERF, which is then exported from the nucleus. Within the nucleus ERF can bind to RUNX2 and repress RUNX2 expression. TWIST also represses RUNX2 by forming a heterodimer with TCF12. Mutations in FGFRs are associated with craniosynostosis syndromes, as over-expression of FGFRs triggers the constant expression of ERK1/2, thus RUNX2 expression is not abrogated and osteogenesis occurs. TGF-β signaling: TGF-β signaling is correlated with downstream ERK1/2. BMP signaling: BMPs bind to type I/II transmembrane receptors. Activated receptors initiate signaling by phosphorylating downstream targets Smad1, Smad5, Smad8 proteins, which interact with Smad4 which translocates into the nucleus. BMP over-expression leads to the expression of RUNX2, thus to cranial fusion. BMP signaling is regulated by the antagonist Noggin. Wnt signaling: The Wnts signal through the canonical β-catenin pathway. Wnts bind to FZD receptors and an accumulation of β-catenin is triggered. β-catenin translocates to the nucleus and binds to TCF/LEF transcription factors. Subsequent transcription of osteogenic markers follows. BMP, bone morphogenetic protein; BMPR, bone morphogenetic protein receptor; CK1, casein kinase 1; DVL, the scaffolding protein Disheveled; ERF, ETS domain-containing transcription factor; ERK1/2, extracellular signal-regulated kinase 1/2; FGF3 and FGF4, fibroblast growth factors 3,4; FGFR1/2/3, fibroblast growth factor receptors 1/2/3; FRAT1 proto-oncogene; FZD, Frizzled receptor; GSK3-β, glycogen synthase kinase 3; LRP5/6, low-density lipoprotein receptor-related protein 5/6; MEK, mitogen-activated protein kinase kinase; MSX2, homeobox protein MSX-2; RUNX2, runt-related transcription factor 2; TCF12, transcription factor 12; ΤGF-β, transforming growth factor beta; TGFβR, transforming growth factor beta receptor; TCF/LEF, T cell factor/lymphoid enhancer factor; (TWIST), twist-related protein 1.
